ELF1 (E74 like ETS transcription factor 1)
Homo sapiens, TRRUST v2

Content: regulatory links found by sentence-based text mining and checked by hand

Activated targets (4):
- CD68 (CD68 molecule): PMID 12676954
- FLI1 (Fli-1 proto-oncogene, ETS transcription factor): PMID 19829305
- MEIS1 (Meis homeobox 1): PMID 20600580
- TEK (TEK receptor tyrosine kinase): PMID 19674970

Repressed targets (1):
- FCER1A (Fc epsilon receptor Ia): PMID 11971001

Targets, direction not stated (4):
- CYBB (cytochrome b-245 beta chain): PMID 10233904
- TLR9 (toll like receptor 9): PMID 15294971
- BRCA2 (BRCA2 DNA repair associated): PMID 10557089
- ERBB2 (erb-b2 receptor tyrosine kinase 2): PMID 7914192
